DRD5-NPFFR1 complex
Homo sapiens, CORUM

The kidney and brain play critical roles in the regulation of blood pressure. Neuropeptide FF (NPFF) and its receptors, NPFF-R1 and NPFF-R2, have been suggested to contribute to the pathogenesis of hypertension. Dopamine D1-like receptors colocalized and co-immunoprecipitated with NPFF-R1 and NPFF-R2 in human RPTCs. The increase in cAMP production in human RPTCs caused by fenoldopam, a D1-like receptor agonist, was attenuated by NPFF, indicating an antagonistic interaction between NPFF and D1-like receptors. The renal subcapsular infusion of NPFF in C57BL/6 mice decreased renal sodium excretion and increased blood pressure. The NPFF-mediated increase in blood pressure was prevented by RF-9, an antagonist of NPFF receptors. Taken together, our findings suggest that autocrine NPFF and its receptors in the kidney regulate blood pressure, but the mechanisms remain to be determined (PMID: 38965251).

Functions: G protein-coupled receptor signaling pathway; G protein-coupled dopamine receptor signaling pathway; neuropeptide signaling pathway; regulation of blood pressure
Cell line: renal proximal tubule cells
Purification: coimmunoprecipitation; colocalization by immunostaining
Reference: PMID 38965251

Subunits (2):
- DRD5 (dopamine receptor D5): D(1B) dopamine receptor
- NPFFR1 (neuropeptide FF receptor 1): Neuropeptide FF receptor 1
